XMP biosynthesis via salvage pathway in Streptococcus agalactiae serotype Ia (strain ATCC 27591 / A909 / CDC SS700)

Class: Purine metabolism

Sub-pathway: XMP from xanthine
Step 1 of 1: Xanthine phosphoribosyltransferase, gene xpt (SAK_1171), UniProt Q3K111, EC 2.4.2.22
  XMP + diphosphate = xanthine + 5-phospho-alpha-D-ribose 1-diphosphate [RHEA:10800]
  Location: Cytoplasm
  Function: Converts the preformed base xanthine, a product of nucleic acid breakdown, to xanthosine 5'-monophosphate (XMP), so it can be reused for RNA or DNA synthesis.
  Evidence for the pathway: by sequence model
